Possible Homo sapiens genes, matched automatically to the figure's text: EGFR, STAT3, EGR1

Caption: Diagram of the signaling pathway activated by piperonylic acid. Piperonylic acid induced activation of EGFR and its downstream modulators. The activated signaling pathway modulated gene expression and promoted cell growth and survival in HaCaT keratinocytes.
Paper: Piperonylic acid stimulates keratinocyte growth and survival by activating epidermal growth factor receptor (EGFR). Dohyun Lee, et al. Sci Rep. 2018;8:162. PMC5760518, Figure 5
Pathway figure: Signaling pathway activated by piperonylic acid
